A mathematical model

Component uninfected
  values: s = 10 per day mm3, r = 0.03 per day, T_max = 1500 per mm3, mu_T = 0.02 per day, theta = 1 per mm3, T = 1000 per mm3
  d(T)/dtime = s_V - mu_T * T + r * T * (1 - (T + T_1 + T_2) / T_max) - k_1 * V * T
  s_V = theta * s / (theta + V)
Component latently_infected
  values: k_1 = 2.4e-05 mm3 per day, T_1 = 0 per mm3
  d(T_1)/dtime = k_1 * V * T - mu_T * T_1 - k_2 * T_1
Component actively_infected
  values: k_2 = 0.003 per day, mu_b = 0.24 per day, T_2 = 0 per mm3
  d(T_2)/dtime = k_2 * T_1 - mu_b * T_2
Component free_virus_particle
  values: mu_V = 2.4 per day, V = 0.001 per mm3
  d(V)/dtime = N * mu_b * T_2 - k_1 * V * T - mu_V * V
Component T_cell_population
  T_tot = T + T_1 + T_2
Component AZT
  values: tau = 1096 day, N_initial = 1400, N_AZT = 1050
  N = {N_initial if time < tau; N_AZT if time >= tau}

This is Dynamics of HIV infection of CD4+ T cells (CellML model, repository ModelEngineering/ExplorerSB).

Publication: PMID 8096155

This model has been built with the differential expressions in Perelson, Kirschner and de Boer's 1993 paper for the 3rd model (perelson_1993c); where the administration (at time tau) of azidothymidine (AZT) is modeled via blocking viral replication (N) on the initial perelson_1993b model (decaying s_V). This file is known to run in OpenCell and COR, and is set to the parameters in Table 1 of the paper. By changing the the parameters, the model will replicate all panels in figures 12. Note that in the paper, some figure diagrams are scaled logarithmically.
ABSTRACT: We examine a model for the interaction of HIV with CD4+ T cells that considers four populations: uninfected T cells, latently infected T cells, actively infected T cells, and free virus. Using this model we show that many of the puzzling quantitative features of HIV infection can be explained simply. We also consider effects of AZT on viral growth and T-cell population dynamics. The model exhibits two steady states, an uninfected state in which no virus is present and an endemically infected state, in which virus and infected T cells are present. We show that if N, the number of infectious virions produced per actively infected T cell, is less a critical value, Ncrit, then the uninfected state is the only steady state in the nonnegative orthant, and this state is stable. For N > Ncrit, the uninfected state is unstable, and the endemically infected state can be either stable, or unstable and surrounded by a stable limit cycle. Using numerical bifurcation techniques we map out the parameter regimes of these various behaviors. oscillatory behavior seems to lie outside the region of biologically realistic parameter values. When the endemically infected state is stable, it is characterized by a reduced number of T cells compared with the uninfected state. Thus T-cell depletion occurs through the establishment of a new steady state. The dynamics of the establishment of this new steady state are examined both numerically and via the quasi-steady-state approximation. We develop approximations for the dynamics at early times in which the free virus rapidly binds to T cells, during an intermediate time scale in which the virus grows exponentially, and a third time scale on which viral growth slows and the endemically infected steady state is approached. Using the quasi-steady-state approximation the model can be simplified to two ordinary differential equations the summarize much of the dynamical behavior. We compute the level of T cells in the endemically infected state and show how that level varies with the parameters in the model. The model predicts that different viral strains, characterized by generating differing numbers of infective virions within infected T cells, can cause different amounts of T-cell depletion and generate depletion at different rates. Two versions of the model are studied. In one the source of T cells from precursors is constant, whereas in the other the source of T cells decreases with viral load, mimicking the infection and killing of T-cell precursors. The latter gives more realistic predictions than the model with a constant source.
The original paper reference is cited below:
Dynamics of HIV infection of CD4+ T cells, Perelson, Kirschner, Boer, Mathematical Biosciences, 114, 81-125. PubMed ID: 8096155